Organism: Homo sapiens

Regulation collected from pathway and interaction resources:
1. Signalling regulators without a cited paper, each activates [this gene product]: CD40, CD79A [Wang]
2. Binding partners, no direction known: VAC14 [HuRI, IntAct; PMID 25416956, 29892012]

Intercellular roles and location: intracellular

Target: SPRYD7
Identifier: Q5W111
Protein name: SPRY domain-containing protein 7